Organism: Prochlorococcus marinus (strain MIT 9313)

Member: Phosphomethylpyrimidine synthase, gene thiC (PMT_0160), UniProt Q7V906, EC 4.1.99.17
  5-amino-1-(5-phospho-beta-D-ribosyl)imidazole + S-adenosyl-L-methionine = 4-amino-2-methyl-5-(phosphooxymethyl)pyrimidine + CO + 5'-deoxyadenosine + formate + L-methionine + 3 H(+) [RHEA:24840]
  Cofactors: [4Fe-4S] cluster
  Function: Catalyzes the synthesis of the hydroxymethylpyrimidine phosphate (HMP-P) moiety of thiamine from aminoimidazole ribotide (AIR) in a radical S-adenosyl-L-methionine (SAM)-dependent reaction.
  Evidence for the pathway: by sequence model
Member: Thiazole synthase, gene thiG (PMT_0052), UniProt Q7V9A2, EC 2.8.1.10
  [ThiS sulfur-carrier protein]-C-terminal-Gly-aminoethanethioate + 2-iminoacetate + 1-deoxy-D-xylulose 5-phosphate = [ThiS sulfur-carrier protein]-C-terminal Gly-Gly + 2-[(2R,5Z)-2-carboxy-4-methylthiazol-5(2H)-ylidene]ethyl phosphate + 2 H2O + H(+) [RHEA:26297]
  Location: Cytoplasm
  Function: Catalyzes the rearrangement of 1-deoxy-D-xylulose 5-phosphate (DXP) to produce the thiazole phosphate moiety of thiamine. Sulfur is provided by the thiocarboxylate moiety of the carrier protein ThiS. In vitro, sulfur can be provided by H(2)S.
  Evidence for the pathway: by sequence model

Sub-pathway: thiamine phosphate from 4-amino-2-methyl-5-diphosphomethylpyrimidine and 4-methyl-5-(2-phosphoethyl)-thiazole
Step 1 of 1: Thiamine-phosphate synthase, gene thiE (PMT_0363), UniProt Q7V8I3, EC 2.5.1.3
  2-[(2R,5Z)-2-carboxy-4-methylthiazol-5(2H)-ylidene]ethyl phosphate + 4-amino-2-methyl-5-(diphosphooxymethyl)pyrimidine + 2 H(+) = thiamine phosphate + CO2 + diphosphate [RHEA:47844]
  2-(2-carboxy-4-methylthiazol-5-yl)ethyl phosphate + 4-amino-2-methyl-5-(diphosphooxymethyl)pyrimidine + 2 H(+) = thiamine phosphate + CO2 + diphosphate [RHEA:47848]
  4-methyl-5-(2-phosphooxyethyl)-thiazole + 4-amino-2-methyl-5-(diphosphooxymethyl)pyrimidine + H(+) = thiamine phosphate + diphosphate [RHEA:22328]
  Cofactors: Mg(2+)
  Evidence for the pathway: by sequence model

Pathway: thiamine diphosphate biosynthesis (cofactor biosynthesis) in Prochlorococcus marinus (strain MIT 9313).
